Relations of Homo sapiens SRD5A2 in Recon X, through Pathway Commons
Pathway Commons derived these pairs by rule from the database's reactions. Any PMIDs belong to those reactions, and may not test the pair.

SRD5A2 catalyses a step that follows the step catalysed by CYP17A1 [PMID 7578007, 10049998, 12915666, 14643063]; HSD17B2 [PMID 2339109, 8099587, 11940569, 23856005]; HSD17B3 [PMID 1944596, 2197970, 2339109, 8075637, 8547185, 9208814 and 4 more]; HSD3B2 [PMID 1363812, 1741954, 1944309, 2770297, 12205101, 12832414 and 1 more].
SRD5A2 catalyses a step that precedes the step catalysed by AKR1C4 [PMID 7382504, 7650035, 10998348, 14643063]; HSD3B1 [PMID 2339109, 10487690, 11134149]; HSD3B2 [PMID 2339109, 10487690, 11134149]; STS [PMID 2339109, 11886493]; UGT2B28 [PMID 2339109, 11300766].
SRD5A2 controls consumption of androst-4-ene-3,17-dione [PMID 14643063]; testosterone [PMID 1944596, 2339109, 9208814, 9536209, 17986282].
SRD5A2 controls production of 17beta-hydroxy-5alpha-androstan-3-one [PMID 1944596, 2339109, 9208814, 9536209, 17986282]; 5alpha-androstane-3,17-dione [PMID 14643063].